T3 (cpd01621) in ModelSEED biochemistry

formula C15H12I3NO4, charge 0, mass 651.0; SMILES [NH3+][C@@H](Cc1cc(I)c(Oc2ccc(O)c(I)c2)c(I)c1)C(=O)[O-]; InChIKey AUYYCJSJGJYCDS-LBPRGKRZSA-N

Synonyms: (2S)-2-azaniumyl-3-[4-(4-hydroxy-3-iodophenoxy)-3,5-diiodophenyl]propanoate; (S)-2-Amino-3-[4-(4-hydroxy-3-iodo-phenoxy)-3,5-diiodo-phenyl]-propionic acid; 3,3',5-triiodo-L-thyronine; 3,3',5-triiodo-thyronine; 3,3'5-Triiodo-L-thyronine; 3,5,3'-Triiodo-L-thyronine; 3,5,3'-Triiodothyronine; 3,5,3'-triiodo-L-thyronine

KEGG C02465; MetaCyc LIOTHYRONINE; ChEBI 533015

Formed in:
- H2O2 + L-Diiodotyrosine + 3-Iodo-L-tyrosine => 2 H2O + Dehydroalanine + T3 (rxn02779, EC 1.11.1.8)
- T4 + AH2 <=> H+ + I- + T3 + A (rxn06466, EC 1.97.1.10)
- Thyroglobulin triiodothyronine <=> T3 (rxn12167)
- H2O + Thyroglobulin-triiodothyronines <=> T3 + Unspecified-Degradation-Products (rxn20948)
- T0AM => T3 (rxn20972)
- Adenosine 3-5-bisphosphate + H+ + (2S)-2-amino-3-{3,5-diiodo-4-[3-iodo-4-(sulfooxy)phenoxy]phenyl}propanoic acid => 3-phosphoadenylylsulfate + T3 (rxn20974, EC 2.8.2.1)
Consumed in:
- 2-Oxoglutarate + T3 <=> L-Glutamate + 3,5,3'-Triiodothyropyruvate (rxn02778, EC 2.6.1.26)
- T3 + Donor-H2 <=> H+ + I- + Acceptor + 2-amino-3-[4-(4-hydroxy-3-iodophenoxy)-3-iodophenyl]propanoic acid (rxn20962, EC 1.21.99.3, 1.97.1.11)
- UDPglucuronate + T3 => UDP + H+ + 3,5,3'-triiodo-L-thyronine phenolic beta-D-glucuronide (rxn20965, EC 2.4.1.17)
- UDPglucuronate + T3 <=> UDP + H+ + 3,5,3'-triiodo-L-thyronine acyl beta-D-glucuronide (rxn20967, EC 2.4.1.17)
- T3 => 3,3',5-triiodothyroacetate (rxn20970)
- T3 + Donor-H2 <=> H+ + I- + Acceptor + 3,5-diiodo-L-thyronine (rxn22331)
- H+ + I- + T3 + Acceptor <=> Donor-H2 + 3,3',5,5'-tetraiodo-L-thyronine (rxn27329, EC 1.97.1.10)
- I- + T3 + Sulfur-Acceptors <=> H+ + T4 + Donor-H2 (rxn49299)